Reaction: rac-5,6-Epoxy-retinoyl-beta-D-glucuronide + UDP = UDP-alpha-D-glucuronate + H(+) + Rac-5,6-epoxy-retinoate
Mass and charge balanced.
Compounds:
- rac-5,6-Epoxy-retinoyl-beta-D-glucuronide (MNXM1102076; chebi:175800), C26H36O9, charge 0, SMILES CC(/C=C/[C@]12O[C@]1(C)CCCC2(C)C)=C\C=C\C(C)=C\C(=O)O[C@@H]1O[C@@H](C(=O)O)[C@@H](O)[C@@H](O)[C@H]1O
- UDP (MNXM1102128; chebi:58223), C9H11N2O12P2, charge -3, SMILES O=C1C=CN([C@@H]2O[C@H](COP(=O)([O-])OP(=O)([O-])[O-])[C@@H](O)[C@H]2O)C(=O)N1
- UDP-alpha-D-glucuronate (MNXM1104890; chebi:58052), C15H19N2O18P2, charge -3, SMILES O=C1C=CN([C@@H]2O[C@H](COP(=O)([O-])OP(=O)([O-])O[C@H]3O[C@H](C(=O)[O-])[C@@H](O)[C@H](O)[C@H]3O)[C@@H](O)[C@H]2O)C(=O)N1
- H(+) (MNXM1; mnx:PROTON), H, charge 1, SMILES [H+]
- Rac-5,6-epoxy-retinoate (MNXM726412; biggM:CE2953), C20H27O3, charge -1, SMILES CC(C=CC12OC1(C)CCCC2(C)C)=CC=CC(C)=CC(=O)[O-]

The same reaction in each source database:
- BiGG: UDP C9H11N2O12P2 + Rac-5,6-epoxy-retinoyl-beta-D-glucuronide = UDP-D-glucuronate + Rac-5,6-epoxy-retinoate

Names: RE2146

Source identifiers: BiGG RE2146R
MetaNetX MNXR103625
